TNRC6B: innate immunity interactions
Curated in InnateDB. Organism: Homo sapiens.

BMI1 physically associates with TNRC6B (physical association). coimmunoprecipitation, epithelial cell, prostate gland, PMID 24457600